Ortholog: HIV capsid protein
KEGG ortholog K25306
Symbol: CA

[Pathways]
  Viral genome structure (map03230)
  Viral life cycle - HIV-1 (map03250)
  Virion - Human immunodeficiency virus (map03260)

[Functional classification]
  KEGG Orthology (KO) > Brite Hierarchies > Viral protein families > Viral proteins
  Viral proteins > ssRNA-RT viruses > Human immunodeficiency virus

[References]
  Briggs JA et al. Structural organization of authentic, mature HIV-1 virions and cores. EMBO J 22:1707-15 (2003) doi:10.1093/emboj/cdg143
